Organism: Homo sapiens
Category: Metabolite Pathway / Disease

Description
D-Glyceric aciduria is an extremely rare inherited inborn error of metabolism (IEM) of serine and fructose metabolism. It is an autosomal recessive disorder that is caused by a defect in the D-glycerate kinase (GLYCTK) gene. GLYCTK codes for D-glycerate kinase, an enzyme that is responsible for phosphorylating D-glyceric acid into phosphoglycerate. D-Glycerate kinase is an enzyme that participates in 3 metabolic pathways: (1) serine/glycine/threonine metabolism, (2) glycerolipid metabolism, and (3) glyoxylate-dicarboxylate metabolism (which is a minor pathway in fructose metabolism). Defects in the enzyme will lead to accumulations of D-glyceric acid in tissues and biofluids. D-Glyceric aciduria was first described in 1974 and is characterized by elevated levels of D-glyceric acid in the urine. Clinical symptoms of D-glyceric aciduria are highly variable. Some patients have neurological symptoms, with severe mental retardation, seizures, microcephaly, and sometimes early death, whereas others have a mild phenotype with only mild speech delay or even normal development.

Reactions
1. 3-Phosphoglyceric acid + Adenosine triphosphate <=> Glyceric acid + Adenosine diphosphate; enzyme: Glycerate kinase (GLYCTK); EC 2.7.1.31; in Cytoplasm
2. Glyceric acid + NADP + Water <=> Glyceraldehyde + NADPH; enzyme: Aldehyde dehydrogenase, dimeric NADP-preferring (ALDH3A1); EC 1.2.1.5; in Cytosol
3. Glyceraldehyde + NADP <=> Glycerol + NADPH; enzyme: Aldose reductase (AKR1B1); EC 1.1.1.21; in Cytoplasm
4. Adenosine triphosphate + Glycerol => Glycerol 3-phosphate + Adenosine diphosphate; in Cytoplasm
5. Glycerol 3-phosphate + NAD <=> NADH + Dihydroxyacetone phosphate; enzyme: Glycerol-3-phosphate dehydrogenase [NAD(+)], cytoplasmic (GPD1); EC 1.1.1.8; in Cytoplasm
6. Quinone + Dihydroxyacetone phosphate => Hydroquinone + Glycerol 3-phosphate; enzyme: Glycerol-3-phosphate dehydrogenase, mitochondrial (GPD2); EC 1.1.5.3; in Mitochondrial Outer Membrane
7. Glycerol 3-phosphate [Endoplasmic Reticulum Membrane] + Palmityl-CoA [Endoplasmic Reticulum Membrane] => Coenzyme A [Mitochondrial Outer Membrane] + LPA(16:0/0:0) [Endoplasmic Reticulum Membrane]; enzyme: Glycerol-3-phosphate acyltransferase 1, mitochondrial (GPAM) in Endoplasmic Reticulum Membrane; EC 2.3.1.15
8. Palmityl-CoA [Endoplasmic Reticulum Membrane] + LPA(16:0/0:0) [Endoplasmic Reticulum Membrane] => PA(16:0/16:0) [Mitochondrial Outer Membrane] + Coenzyme A [Mitochondrial Outer Membrane]; enzyme: 1-acyl-sn-glycerol-3-phosphate acyltransferase alpha (AGPAT1) in Endoplasmic Reticulum Membrane; EC 2.3.1.51
9. PA(16:0/16:0) => Phosphate + DG(16:0/16:0/0:0); enzyme: Lipid phosphate phosphohydrolase 2 (PLPP2); EC 3.1.3.4; in Mitochondrial Outer Membrane
10. DG(16:0/16:0/0:0) + Palmityl-CoA => Coenzyme A + TG(16:0/16:0/16:0)[iso]; enzyme: 1-acyl-sn-glycerol-3-phosphate acyltransferase alpha (AGPAT1); EC 2.3.1.51; in Cytosol
11. TG(16:0/16:0/16:0)[iso] [Extracellular Space] + Water [Cell Membrane] => DG(16:0/16:0/0:0) [Cell Membrane] + Palmitic acid [Cell Membrane]; enzyme: Lipoprotein lipase (LPL) in Extracellular Space; EC 3.1.1.34
12. DG(16:0/16:0/0:0) [Mitochondrial Outer Membrane] + Adenosine triphosphate [Mitochondrial Outer Membrane] => PA(16:0/16:0) [Mitochondrial Outer Membrane] + Adenosine diphosphate [Endoplasmic Reticulum Membrane]
13. Water + PA(16:0/16:0) => Phosphate + DG(16:0/16:0/0:0); enzyme: Lipid phosphate phosphohydrolase 1 (PLPP1); EC 3.1.3.4; in Endoplasmic Reticulum Membrane
14. DG(16:0/16:0/0:0) + Water => MG(0:0/16:0/0:0) + Palmitic acid; enzyme: Hepatic triacylglycerol lipase (LIPC); EC 3.1.1.3; in Extracellular Space
15. MG(0:0/16:0/0:0) + Water => Glycerol + Palmitic acid; enzyme: Hepatic triacylglycerol lipase (LIPC); EC 3.1.1.3; in Extracellular Space
16. TG(16:0/16:0/16:0)[iso] + Water => DG(16:0/16:0/0:0) + Palmitic acid; enzyme: Hepatic triacylglycerol lipase (LIPC); EC 3.1.1.3; in Cytosol

Linked pathways
Glycolysis (SMP0000040) via 3-Phosphoglyceric acid; Fatty Acid Metabolism (SMP0000051) via Palmitic acid

Proteins
Aldehyde dehydrogenase, dimeric NADP-preferring (ALDH3A1, P30838); Lipid phosphate phosphohydrolase 2 (PLPP2, O43688); Hepatic triacylglycerol lipase (LIPC, P11150); Lipid phosphate phosphohydrolase 1 (PLPP1, O14494); Lipoprotein lipase (LPL, P06858); Glycerol-3-phosphate acyltransferase 1, mitochondrial (GPAM, Q9HCL2); Glycerol-3-phosphate dehydrogenase [NAD(+)], cytoplasmic (GPD1, P21695); Glycerate kinase (GLYCTK, Q8IVS8); 1-acyl-sn-glycerol-3-phosphate acyltransferase alpha (AGPAT1, Q99943); Glycerol-3-phosphate dehydrogenase, mitochondrial (GPD2, P43304); Aldose reductase (AKR1B1, P15121)

Metabolites
3-Phosphoglyceric acid; Adenosine diphosphate; Adenosine triphosphate; Coenzyme A; DG(16:0/16:0/0:0); Dihydroxyacetone phosphate; Glyceraldehyde; Glyceric acid; Glycerol; Glycerol 3-phosphate; Hydroquinone; LPA(16:0/0:0); MG(0:0/16:0/0:0); NAD; NADH; NADP; NADPH; PA(16:0/16:0); Palmitic acid; Palmityl-CoA; Phosphate; Quinone; TG(16:0/16:0/16:0)[iso]; Water

References
PMID 20949620, PMID 2165585, PMID 28411173, PMID 16905614, PMID 7961664, PMID 17389595, PMID 11807558, PMID 16498400, PMID 18216768, PMID 15823040, PMID 17098933, PMID 22345606, PMID 11751875, PMID 20972264, PMID 16777854, PMID 18614533, PMID 16753811, PMID 15498874

Pathway: D-Glyceric Acidura (SMP0000529, PW000505)